Type: complex
Organism: Homo sapiens

Curated causal relations that act on it:
- CCNK (Cyclin-K) is a component of [this complex].
  Evidence (PMID 22012619; Homo sapiens): We identified a 70-kda cyclin k (cyck) that binds cdk12 and cdk13 to form two different complexes (cyck/cdk12 or cyck/cdk13) in human cells
- CDK13 (Cyclin-dependent kinase 13) is a component of [this complex].
  Evidence (PMID 22012619; Homo sapiens): We identified a 70-kda cyclin k (cyck) that binds cdk12 and cdk13 to form two different complexes (cyck/cdk12 or cyck/cdk13) in human cells

Regulated entity: CyclinK/CDK13
Identifier: SIGNOR-C38
Members: CCNK, CDK13